beta-carboline biosynthesis

Organisms with evidence: Sus scrofa, Camptotheca acuminata, Homo sapiens, Ophiorrhiza pumila, Catharanthus roseus, Psilocybe cubensis
Source: MetaCyc

Identifier: PWY-5877
Pathway class: Indole Alkaloid Biosynthesis
Expected taxonomic range: Eukaryota
Expected taxonomic range: Eukaryota

Reactions in order:
1. L-tryptophan + H+ => tryptamine + CO2 (EC 4.1.1.28, 4.1.1.105; AROMATIC-L-AMINO-ACID-DECARBOXYLASE-RXN)
   enzyme: tryptophan decarboxylase, gene not recorded; cofactors: pyridoxal 5'-phosphate; inhibited by iodoacetate, borohydride, phenylhydrazine, Hg2+, hydrogen cyanide
   enzyme: L-tryptophan decarboxylase [Sus scrofa], encoded by DDC (P80041); cofactors: pyridoxal 5'-phosphate; inhibited by carbidopa
   enzyme: tryptophan decarboxylase [Camptotheca acuminata], encoded by tdc1 (P93082), tdc2 (P93083)
   enzyme: L-tryptophan decarboxylase, gene not recorded; cofactors: pyridoxal 5'-phosphate; inhibited by tryptamine
   enzyme: L-tryptophan decarboxylase [Homo sapiens], encoded by DDC (P20711); cofactors: pyridoxal 5'-phosphate
   enzyme: L-tryptophan decarboxylase, gene not recorded
   enzyme: tryptophan decarboxylase [Ophiorrhiza pumila], encoded by tdc (Q8H0D7)
   enzyme: tryptophan decarboxylase [Catharanthus roseus], encoded by TDC (P17770); cofactors: pyridoxal 5'-phosphate; inhibited by tryptamine (competitive), D-tryptophan (noncompetitive), p-chloromercuribenzoate
   enzyme: tryptophan decarboxylase [Psilocybe cubensis], encoded by psiD
2. tryptamine => harmalol (RXN-9316)
   no enzyme is linked to this step in the database
3. harmalol + a methylated methyl donor => harmaline + a demethylated methyl donor (RXN-9317)
   no enzyme is linked to this step in the database
4. harmaline + an oxidized unknown electron carrier => harmine + a reduced unknown electron carrier (EC 1.1.-.-; RXN-9318)
   no enzyme is linked to this step in the database
5. harmalol + an oxidized unknown electron carrier => harmol + a reduced unknown electron carrier (EC 1.1.-.-; RXN-9319)
   no enzyme is linked to this step in the database
   follows step 2
6. harmol + a methylated methyl donor => harmine + a demethylated methyl donor (RXN-9320)
   no enzyme is linked to this step in the database

Genes (6): DDC, tdc1, tdc, TDC, tdc2, psiD
